1-(11Z,14Z-eicosadienoyl)-2-(9Z,12Z,15Z-octadecatrienoyl)-sn-glycero-3-phosphocholine (cpd25213) in ModelSEED biochemistry

formula C46H82NO8P, charge 0, mass 807.0; SMILES CC/C=C\C/C=C\C/C=C\CCCCCCCC(=O)O[C@H](COC(=O)CCCCCCCCC/C=C\C/C=C\CCCCC)COP(=O)([O-])OCC[N+](C)(C)C; InChIKey ZWBUMNLEWHYPRH-HTEBOPLQSA-N

Synonyms: 1-(11Z,14Z-icosadienoyl)-2-(9Z,12Z,15Z-octadecatrienoyl)-sn-glycero-3-phosphocholine; 1-20:2-2-18:3-phosphatidylcholine; 20:2-18:3-PC; phosphatidylcholine (1-20:2-2-18:3)

MetaCyc CPD-8376

Formed in:
- H2O [inside] + ATP [inside] + 1-(11Z,14Z-eicosadienoyl)-2-(9Z,12Z,15Z-octadecatrienoyl)-sn-glycero-3-phosphocholine [inside] => ADP [inside] + Phosphate [inside] + H+ [inside] + 1-(11Z,14Z-eicosadienoyl)-2-(9Z,12Z,15Z-octadecatrienoyl)-sn-glycero-3-phosphocholine [outside] (rxn18304, EC 3.6.3.1)